Relations of Homo sapiens GNMT in KEGG, through Pathway Commons
These relations were computed from reaction records, so a cited paper may support only one of the underlying steps.

GNMT catalyses a step that follows the step catalysed by AMD1; ANPEP [PMID 10843803, 11810299, 12675513]; ASMT; ATIC; BAAT [PMID 10843803, 11810299, 11980911]; BHMT; COMT; COQ3; COQ5; CPOX; GART; GLDC; GSS; HNMT; INMT; KMT5B; LAP3 [PMID 10843803, 11810299, 12675513]; MAT2B [PMID 9175157, 10514445, 10644686, 10843803, 11810299, 12163696 and 1 more]; METTL6; NNMT; PEMT; PNMT; TPMT.
GNMT catalyses a step that precedes the step catalysed by AMD1; ANPEP; ASMT; ATIC; BAAT; BHMT; COMT; COQ3; COQ5; CPOX; GARS1; GART; GSS; HNMT; INMT; KMT5B; LAP3; MAT2B; METTL6; NNMT; PEMT; PNMT; TPMT.